Organism: Anaerocellum thermophilum DSM 6725
Source: RegPrecise 3
Regulator type: RNA regulatory element
Size: 7 genes in 1 operons
Method: comparative genomics reconstruction; positions are relative to the first gene's start codon

Regulated operons:
- tupB-tupA-tupC-moeA-moeA-moaA-moaC. Element: TTTTAGAATCTTTCC... at -235 (score 65.6). Genes: tupB (Athe_0824): ABC-type tungstate transport system, periplasmic binding protein; tupA (Athe_0825): ABC-type tungstate transport system, permease protein; tupC (Athe_0826): ABC-type tungstate transport system, ATP-binding protein; moeA (Athe_0827): Molybdopterin biosynthesis protein MoeA; moeA (Athe_0828): Molybdopterin biosynthesis protein MoeA; moaA (Athe_0829): Molybdenum cofactor biosynthesis protein MoaA; moaC (Athe_0830): Molybdenum cofactor biosynthesis protein MoaC.

Regulon: MOCO_RNA_motif regulon
Biological process: Molybdopterin biosynthesis; Molybdenum homeostasis
Effector: Molybdenum
Regulator family: RF01055
Regulog: MOCO_RNA_motif - Thermoanaerobacterales
